One subsystem of iAM_Pf480, a genome-scale metabolic model of Plasmodium falciparum 3D7: 3 reactions and 12 genes.
The model file names no subsystems; reactions are grouped by the subsystem or pathway that their identifiers have in BiGG, VMH, KEGG or MetaCyc, so a group may be only a fragment of its pathway.

1. V-Type ATPase, H+ Transporting, Lysosomal
   ATP [cytosol] + H2O [cytosol] → ADP [cytosol] + H+ [lysosome] + Phosphate [cytosol]
   Genes: PF3D7_0806800 and PF3D7_0406100 and PF3D7_1464700 and PF3D7_0934500 and PF3D7_1140100 and PF3D7_1323200 and PF3D7_1306600 and PF3D7_0519200 and PF3D7_1354400 and PF3D7_1341900 and PF3D7_0106100 and vapA

2. Hydrogen peroxide lysosomal transport via diffusion
   Hydrogen peroxide [cytosol] ⇌ Hydrogen peroxide [lysosome]
   MetaNetX MNXR98640

3. H2O transport, lysosomal
   H2O [cytosol] ⇌ H2O [lysosome]
   Rhea 29668, 29669; MetaNetX MNXR98641

Subsystem: Transport, Lysosomal